A biochemical reaction

[Equation]
7-[(3S)-(3-Amino-3-carboxypropyl)]wyosine in tRNA(Phe) + 2-Oxoglutarate + Oxygen <=> 7-(2-Hydroxy-3-amino-3-carboxypropyl)wyosine in tRNA(Phe) + Succinate + CO2

[Compounds]
- Oxygen (C00007, O2)
- CO2 (C00011, CO2)
- 2-Oxoglutarate (C00026, C5H6O5)
- Succinate (C00042, C4H6O4)
- 7-[(3S)-(3-Amino-3-carboxypropyl)]wyosine in tRNA(Phe) (C20649, C18H25N6O10P(C5H8O6PR)n(C5H8O6PR)n)
- 7-(2-Hydroxy-3-amino-3-carboxypropyl)wyosine in tRNA(Phe) (C20661, C18H25N6O11P(C5H8O6PR)n(C5H8O6PR)n)

[Substrate-product pairs]
- 7-[(3S)-(3-Amino-3-carboxypropyl)]wyosine in tRNA(Phe) / 7-(2-Hydroxy-3-amino-3-carboxypropyl)wyosine in tRNA(Phe) (RC00773)

The reaction described above: tRNAPhe 7-(3-amino-3-carboxypropyl)wyosine37,2-oxoglutarate:oxygen oxidoreductase (2-hydroxylating)
KEGG reaction R10522

[Enzymes]
- tRNAPhe (7-(3-amino-3-carboxypropyl)wyosine37-C2)-hydroxylase (EC 1.14.11.42)

[Cross-references]
- RHEA: 37902
